Type: protein
Organism: Homo sapiens

Curated causal relations that act on it:
STK11 (Serine/threonine-protein kinase STK11) up-regulates [this protein] by phosphorylation at Thr221 (TPGQLLKtWCGSPPY).
  Evidence (PMID 14976552; Homo sapiens): Lkb1 is a master kinase that activates 13 kinases of the ampk subfamily, including mark/par-1we recently demonstrated that the lkb1 tumour suppressor kinase, in complex with the pseudokinase strad and the scaffolding protein mo25, phosphorylates and activates amp-activated protein kinase (ampk). A total of 12 human kinases (nuak1, nuak2, brsk1, brsk2, qik, qsk, sik, mark1, mark2, mark3, mark4 and melk) are related to ampk. Here we demonstrate that lkb1 can phosphorylate the t-loop of all the members of this subfamily, apart from melk, increasing their activity >50-fold

Regulated entity: SIK3
Identifier: Q9Y2K2
Protein name: Serine/threonine-protein kinase SIK3